BIRC5 (baculoviral IAP repeat containing 5)
Signalling relations curated in SPIKE. Organism: Homo sapiens.

Member of: IAP-fam (family); HBXIP-survivin (complex); BIRC (family)
Upstream: E2F5 inhibits (-) BIRC5 by transcription regulation. Generated from Curie catalysis cre990 and reaction () [Calzone 2008, PMID 18319725]
Upstream: E2F1 activates (+) BIRC5 by transcription regulation. Generated from Curie catalysis cre912 and reaction () [Calzone 2008, PMID 18319725]
Upstream: E2F4 inhibits (-) BIRC5 by transcription regulation. Generated from Curie catalysis cre1092 and reaction () [Calzone 2008, PMID 18319725]
Upstream: E2F2 activates (+) BIRC5 by transcription regulation. Generated from Curie catalysis cre1018 and reaction () [Calzone 2008, PMID 18319725]
Upstream: E2F3 activates (+) BIRC5 by transcription regulation. Generated from Curie catalysis cre1047 and reaction () [Calzone 2008, PMID 18319725]
Upstream: TP53 inhibits (-) BIRC5 by transcription regulation. Automated transfer [Hoffman 2002, PMID 11714700]
Upstream: CDK1 activates (+) BIRC5 by phosphorylation [Wall 2003, PMID 12517802] [O'Connor 2000, PMID 11069302]
Upstream: DIABLO inhibits (-) BIRC5 by physical interaction [Song 2003, PMID 12660240]
Upstream: STAT3 activates (+) BIRC5 by transcription regulation [Aoki 2003, PMID 12393476]
Upstream: FOXM1 activates (+) BIRC5 by transcription regulation [Yoshida 2007, PMID 17408638] [Wang 2005, PMID 16314512] [Gusarova 2007, PMID 17173139] [Radhakrishnan 2006, PMID 17018632]
Upstream: CDK1 activates (+) the regulation of AURKB by BIRC5 by phosphorylation, acting on BIRC5 [Furuya 2009, PMID 19287963]
Upstream: AURKB regulates (effect not stated) BIRC5 by phosphorylation [Wheatley 2004, PMID 14610074]
Upstream: SP1 activates (+) BIRC5 by transcription regulation [Mityaev 2008, PMID 19120021]
Downstream: BIRC5 inhibits (-) CASP9 by physical interaction [O'Connor 2000, PMID 11069302]
Downstream: BIRC5 activates (+) AURKB by physical interaction [Furuya 2009, PMID 19287963]
Downstream: BIRC5 inhibits (-) CASP7 by physical interaction [Shin 2001, PMID 11170436]
Downstream: BIRC5 inhibits (-) CASP3 by physical interaction [Tamm 1998, PMID 9850056]
Interacts with: XPO1 (IP) [PMID 17099693]; USF2 (Y2H) [PMID 17145710, 17353931]; INCENP (IP) [PMID 16239925]; PPP1CC (Y2H) [PMID 17145710]; CASP3 (IP) [PMID 16189514]; CASP7 (IP) [PMID 16189514]; CASP9 (IP) [PMID 11024045, 16189514]; CDK4 (IP) [PMID 16189514]; CDK1 (IP) [PMID 16189514]; AURKB (Y2H) [PMID 17099693, 17145710, 17681274]; BIRC5 [PMID 17099693]; BIRC5 [PMID 17099693]; DIABLO (IP) [PMID 16189514]; CDCA8 (Y2H) [PMID 17099693, 17145710]